Relations of Homo sapiens 3-methyl-2-oxobutanoate in Recon X, through Pathway Commons
Pathway Commons derived these pairs by rule from the database's reactions. Any PMIDs belong to those reactions, and may not test the pair.

3-methyl-2-oxobutanoate is produced from 2-oxoglutarate(2-) [PMID 6933702, 9165094, 11264579, 12269802]; L-valine [PMID 6933702, 9165094].
3-methyl-2-oxobutanoate is used to produce 2-oxoglutarate(2-) [PMID 6933702, 9165094, 11264579, 12269802]; L-valine [PMID 6933702, 9165094]; S(8)-(2-methylpropanoyl)dihydrolipoamide [PMID 11839747, 12387880, 15576032]; isobutyryl-CoA(4-) [PMID 1429740, 2188967, 2914958, 7918575, 10745006, 11839747 and 1 more].
3-methyl-2-oxobutanoate reacts with L-glutamate(1-) [PMID 6933702, 9165094, 11264579, 12269802]; coenzyme A(4-) [PMID 1429740, 2188967, 2914958, 7918575, 10745006, 11839747 and 1 more]; lipoamide [PMID 11839747, 12387880, 15576032].